EGFR interacts with phospholipase C-gamma
Signed pathway graph from Reactome. Organism: Homo sapiens.
Genes (3): EGF, EGFR, PLCG1

ATP activates or gives rise to (+) ADP; Activated EGFR:Phospho-PLC-gamma1
EGF:Phospho-EGFR (Y992, Y1068, Y1086, Y1148, Y1173) dimer is a complex of Activated EGFR:Phospho-PLC-gamma1
PLCG1 is released or formed from Activated EGFR:Phospho-PLC-gamma1
Activated EGFR:PLC-gamma1 is a complex of PLCG1, EGF:Phospho-EGFR (Y992, Y1068, Y1086, Y1148, Y1173) dimer
Activated EGFR:PLC-gamma1 activates or gives rise to (+) ADP; Activated EGFR:Phospho-PLC-gamma1